MNXR192180: 2,4,5-trichlorophenol monooxygenase

Reaction: FADH2 + H(+) + O2 + 2,4,5-trichlorophenol = FAD + chloride + 2,5-Dichloro-p-benzoquinone + H2O
Mass and charge balanced.
EC numbers: 1.14.14; 1.14.14.-

The same reaction in each source database:
- KEGG R05447: 2,4,5-Trichlorophenol + FADH2 + Oxygen <=> 2,5-Dichloro-p-benzoquinone + FAD + H2O + Cl-
- MetaCyc RXN-10134 (2,4,5-trichlorophenol monooxygenase): 2,4,5-trichlorophenol + dioxygen + FADH2 => 2,5-dichloro-p-quinone + chloride + H2O + FAD + H+
